CTP biosynthesis via de novo pathway in Leptospira interrogans serogroup Icterohaemorrhagiae serovar Lai (strain 56601)

Class: Pyrimidine metabolism

Sub-pathway: UDP from UMP (UMPK route)
Step 1 of 1: Uridylate kinase, gene pyrH (LA_3296), UniProt Q8F142, EC 2.7.4.22
  UMP + ATP = UDP + ADP [RHEA:24400]
  Regulation: Inhibited by UTP.
  Location: Cytoplasm
  Function: Catalyzes the reversible phosphorylation of UMP to UDP.
  Evidence for the pathway: by sequence model

Sub-pathway: CTP from UDP
Step 2 of 2: CTP synthase, gene pyrG (LA_2409), UniProt Q8F3J3, EC 6.3.4.2
  UTP + L-glutamine + ATP + H2O = CTP + L-glutamate + ADP + phosphate + 2 H(+) [RHEA:26426]
  L-glutamine + H2O = L-glutamate + NH4(+) [RHEA:15889]
  UTP + NH4(+) + ATP = CTP + ADP + phosphate + 2 H(+) [RHEA:16597]
  Regulation: Allosterically activated by GTP, when glutamine is the substrate; GTP has no effect on the reaction when ammonia is the substrate. The allosteric effector GTP functions by stabilizing the protein conformation that binds the tetrahedral intermediate(s) formed during glutamine hydrolysis. Inhibited by the product CTP, via allosteric rather than competitive inhibition.
  Function: Catalyzes the ATP-dependent amination of UTP to CTP with either L-glutamine or ammonia as the source of nitrogen. Regulates intracellular CTP levels through interactions with the four ribonucleotide triphosphates.
  Evidence for the pathway: by sequence model
